Causal activity model. Organism: Saccharomyces cerevisiae S288C.

1. structural molecule activity, enabled by RSC6 [direct assay: PMID 31886770]
   output: RSC-type complex [PMID 31886770]
   part of: chromatin remodeling [PMID 31886770]

Gene products: RSC6

Model: enabled by RSC6 Scer